Plata2010_P_falciparum_iTH366 (BioModels MODEL1007060000): Cofactors FolateBiosynthesis
Organism: Plasmodium falciparum
15 reactions and 11 genes.

1. aminodeoxychorismate_synthase (ADCS), EC 2.6.1.85
   chorismate_C10H8O6 + L Glutamine => 4 amino 4 deoxychorismate + L Glutamate  (cytosol)
   Genes: PFI1100w

2. dihydrofolate_synthase (DHFS), EC 6.3.2.12
   ATP_C10H12N5O13P3 + Dihydropteroate_C14H13N6O3 + L Glutamate => ADP_C10H12N5O10P2 + 7 8 Dihydrofolate + H_H + Phosphate_HO4P  (cytosol)
   Genes: PF13_0140

3. tetrahydrofolate_synthase (THFGLUS), EC 6.3.2.17
   ATP_C10H12N5O13P3 + L Glutamate + 5 6 7 8 Tetrahydrofolate <=> ADP_C10H12N5O10P2 + H_H + Phosphate_HO4P + Tetrahydrofolyl Glu 2  (cytosol)
   Genes: PF13_0140

4. dihydrofolate_reductase (DHFR), EC 1.5.1.3
   7 8 Dihydrofolate + H_H + Nicotinamide adenine dinucleotide phosphate reduced <=> Nicotinamide adenine dinucleotide phosphate + 5 6 7 8 Tetrahydrofolate  (cytosol)
   Genes: PFD0830w

5. glycine_hydroxymethyltransferase (GHMT2r), EC 2.1.2.1
   L Serine + 5 6 7 8 Tetrahydrofolate <=> Glycine_C2H5NO2 + H2O_H2O + 5 10 Methylenetetrahydrofolate  (cytosol)
   Genes: (PF14_0534) or (PFL1720w)

6. alkaline_phosphatase (AKP1), EC 3.1.3.1
   2 Amino 4 hydroxy 6 erythro 1 2 3 trihydroxypropyl dihydropteridine triphosphate + 3 H2O_H2O => Dihydroneopterin_C9H13N5O4 + 2 H_H + 3 Phosphate_HO4P  (cytosol)
   Genes: PFL1260w

7. methenyltetrahydrofolate_cyclohydrolase (MTHFC), EC 3.5.4.9
   H2O_H2O + 5 10 Methenyltetrahydrofolate <=> 10 Formyltetrahydrofolate + H_H  (cytosol)
   Genes: PFF1490w

8. methionyl-tRNA_formyltransferase (FMETTRS), EC 2.1.2.9
   10 Formyltetrahydrofolate + L Methionyl tRNA Met => N Formylmethionyl tRNA + H_H + 5 6 7 8 Tetrahydrofolate  (cytosol)
   Genes: MAL13P1_67

9. GTP cyclohydrolase I (GTPCI), EC 3.5.4.16
   GTP_C10H12N5O14P3 + H2O_H2O => 2 Amino 4 hydroxy 6 erythro 1 2 3 trihydroxypropyl dihydropteridine triphosphate + Formate_CH1O2 + H_H  (cytosol)
   Genes: PFL1155w

10. 6-pyruvoyltetrahydropterin_synthase (PTHPS), EC 4.2.3.12
   2 Amino 4 hydroxy 6 erythro 1 2 3 trihydroxypropyl dihydropteridine triphosphate => 6-Pyruvoyl-5,6,7,8-tetrahydropterin_C9H11N5O3 + Inorganic triphosphate  (cytosol)
   Genes: PFF1360w

11. 6-pyruvoyltetrahydropterin_synthase (PTHPS2), EC 4.2.3.12
   2 Amino 4 hydroxy 6 erythro 1 2 3 trihydroxypropyl dihydropteridine triphosphate => 6 hydroxymethyl dihydropterin + Inorganic triphosphate  (cytosol)
   Genes: PFF1360w

12. 2-amino-4-hydroxy-6-hydroxymethyldihydropteridine_diphosphokinase (HPPK2), EC 2.7.6.3
   6 hydroxymethyl dihydropterin + ATP_C10H12N5O13P3 => 6 hydroxymethyl dihydropterin pyrophosphate + AMP_C10H12N5O7P + H_H  (cytosol)
   Genes: PF08_0095

13. dihydropteroate_synthase (DHPS2), EC 2.5.1.15
   4 Aminobenzoate + 6 hydroxymethyl dihydropterin pyrophosphate => Dihydropteroate_C14H13N6O3 + Diphosphate_HO7P2  (cytosol)
   Genes: PF08_0095

14. methylenetetrahydrofolate dehydrogenase (NADP+) (MTHFD), EC 1.5.1.5
   5 10 Methylenetetrahydrofolate + Nicotinamide adenine dinucleotide phosphate <=> 5 10 Methenyltetrahydrofolate + Nicotinamide adenine dinucleotide phosphate reduced  (cytosol)
   Genes: PFF1490w

15. thymidylate_synthase (TMDS), EC 2.1.1.45
   dUMP_C9H11N2O8P + 5 10 Methylenetetrahydrofolate => 7 8 Dihydrofolate + dTMP_C10H13N2O8P  (cytosol)
   Genes: PFD0830w

Genes: MAL13P1_67, PFL1260w, PFD0830w, PF13_0140, PF08_0095, PFL1155w, PFF1490w, PFF1360w, PFI1100w, PF14_0534, PFL1720w